Organism: Mycobacterium tuberculosis (strain ATCC 25177 / H37Ra)

Sub-pathway: D-glyceraldehyde 3-phosphate and beta-D-fructose 6-phosphate from D-ribose 5-phosphate and D-xylulose 5-phosphate (non-oxidative stage)
Step 2 of 3: Transaldolase, gene tal (MRA_1457), UniProt A5U2F1, EC 2.2.1.2
  D-sedoheptulose 7-phosphate + D-glyceraldehyde 3-phosphate = D-erythrose 4-phosphate + beta-D-fructose 6-phosphate [RHEA:17053]
  Location: Cytoplasm
  Evidence for the pathway: by sequence model

Pathway: pentose phosphate pathway (carbohydrate degradation) in Mycobacterium tuberculosis (strain ATCC 25177 / H37Ra).
